Pathway: XMP biosynthesis via salvage pathway
Organism: Lacticaseibacillus casei (strain BL23) (Lactobacillus casei)

Class: Purine metabolism

Sub-pathway: XMP from xanthine
Step 1 of 1: Xanthine phosphoribosyltransferase, gene xpt (LCABL_12770), UniProt B3WDB0, EC 2.4.2.22
  XMP + diphosphate = xanthine + 5-phospho-alpha-D-ribose 1-diphosphate [RHEA:10800]
  Location: Cytoplasm
  Function: Converts the preformed base xanthine, a product of nucleic acid breakdown, to xanthosine 5'-monophosphate (XMP), so it can be reused for RNA or DNA synthesis.
  Evidence for the pathway: by sequence model
